MNXR164419: reaction in the MetaNetX namespace

Reaction: oleanolate + 3 a reduced flavin + 3 O2 = gypsogenate + 3 an oxidized flavin + 4 H2O
Not balanced or not checked.
Compounds:
- oleanolate (MNXM20060; chebi:82828), C30H47O3, charge -1, SMILES CC1(C)CC[C@]2(C(=O)[O-])CC[C@]3(C)C(=CC[C@@H]4[C@@]5(C)CC[C@H](O)C(C)(C)[C@@H]5CC[C@]43C)[C@@H]2C1
- a reduced flavin (MNXM728238; chebi:62787), C12H11N4O2*, charge 0, SMILES [*]N1C2=CC(C)=C(C)C=C2NC2=C1NC(=O)NC2=O
- O2 (MNXM735438; chebi:15379), O2, charge 0, SMILES O=O
- gypsogenate (MNXM726326; chebi:140468), C30H44O5, charge -2, SMILES CC1(C)CC[C@]2(C(=O)[O-])CC[C@]3(C)C(=CC[C@@H]4[C@@]5(C)CC[C@H](O)[C@@](C)(C(=O)[O-])[C@@H]5CC[C@]43C)[C@@H]2C1
- an oxidized flavin (MNXM729100; chebi:60531), C12H8N4O2*, charge -1, SMILES [*]N1C2=CC(C)=C(C)C=C2N=C2C(=O)[N-]C(=O)N=C21
- H2O (WATER; mnx:WATER), H2O, charge 0, SMILES [H]O[H]
EC numbers: 1.14.14

The same reaction in each source database:
- MetaCyc RXN-19691: oleanolate + 3 a reduced [NADPH-hemoprotein reductase] + 3 dioxygen => gypsogenate + 3 an oxidized [NADPH-hemoprotein reductase] + 4 H2O + H+
